USP1 (Homo sapiens): relations recorded in PhosphoSitePlus

USP1 has its phosphorylation controlled by CDK1 [PMID 19276368, 19413330, 20068231, 21983960, 22424773, 22617229 and 10 more].